Reaction: L-lysine (MNXM1364268) + L-isoleucine (MNXM728337) + L-glutamate (MNXM741173) = Glutamyl-Isoleucyl-Lysine (MNXM744716) + 2 H2O (WATER)
Mass and charge balanced.
Compounds:
- L-lysine (MNXM1364268; chebi:32551), C6H15N2O2, charge 1, SMILES [NH3+]CCCC[C@H]([NH3+])C(=O)[O-]
- L-isoleucine (MNXM728337; chebi:58045), C6H13NO2, charge 0, SMILES CC[C@H](C)[C@H]([NH3+])C(=O)[O-]
- L-glutamate (MNXM741173; chebi:29985), C5H8NO4, charge -1, SMILES [NH3+][C@@H](CCC(=O)[O-])C(=O)[O-]
- Glutamyl-Isoleucyl-Lysine (MNXM744716; biggM:gluilelys), C17H32N4O6, charge 0, SMILES CCC(C)[C@H](NC(=O)[C@H](N)CCC(=O)[O-])C(=O)N[C@H](CCCC[NH3+])C(=O)O
- H2O (WATER; mnx:WATER), H2O, charge 0, SMILES [H]O[H]

The same reaction in each source database:
- BiGG: L-Glutamate + L-Isoleucine + L-Lysine = 2 H2O H2O + Glutamyl-Isoleucyl-Lysine
- VMH: 2 Water + Glutamyl-Isoleucyl-Lysine => L-glutamate + L-lysine + L-isoleucine

Names: Metabolism (Formation/Degradation) of GluIleLys

Source identifiers: BiGG GLUILELYSr, VMH GLUILELYSr
MetaNetX MNXR157819
